Curated chemical-gene interactions, Comparative Toxicogenomics Database
Organism: Mus musculus

The compound results in decreased expression of:
- Mir1187, Mir1231, Mir129b, Mir181d, Mir1912, Mir1929, Mir194-2, Mir1946b, Mir1969, Mir196a-1, Mir201, Mir2136, Mir216c, Mir297-1, Mir297a-2, Mir297a-3, Mir297a-4, Mir297b, Mir297c, Mir3060, Mir344d-2, Mir346, Mir34b, Mir375, Mir383, Mir3965, Mir449b, Mir449c, Mir450-1, Mir455, Mir466d, Mir466f-1, Mir466f-2, Mir466f-3, Mir466f-4, Mir466h, Mir466i, Mir466j, Mir466k, Mir466m, Mir466n, Mir466o, Mir466q, Mir467c, Mir467e, Mir467f, Mir467h, Mir494, Mir5135, Mir539, Mir5622, Mir574, Mir615, Mir6239, Mir6241, Mir6339, Mir6344, Mir6360, Mir6362, Mir6370, Mir6380, Mir6381, Mir6406, Mir6419, Mir654, Mir669d, Mir669e, Mir669h, Mir669m-2, Mir669n, Mir680-3, Mir691, Mir6929, Mir6948, Mir6960, Mir6972, Mir6984, Mir6989, Mir6993, Mir6996, Mir7005, Mir7015, Mir7017, Mir7021, Mir7037, Mir7038, Mir7039, Mir7042, Mir7055, Mir7074, Mir7076, Mir7083, Mir7089, Mir7091, Mir7094-2, Mir7119, Mir7211, Mir7226, Mir7235, Mir743, Mir758, Mir7647, Mir7668, Mir7675, Mir7685, Mir8090 (PMID 39952332)

The compound results in increased expression of mRNA:
- Actn1, Arid1b, Ascl2, Axl, Bag3, Bbx, Casd1, Cdkn1c, Dlk1, E2f3, Eef1b2, Epas1, Etv6, Gab1, Galnt6, Gatm, Cmklr2, H13, Herc3, Htra3, Jade1, Kcnk9, Kcnq1ot1, Klf14, Klhdc10, Mafb, Mbnl2, Mcts2, Mr1, Ndn, Nnat, Npepl1, Pcdh12, Pde10a, Pdgfb, Peg3, Phlda2, Rhox5, Rtl1, Sfmbt2, Sgce, Slc67a1, Slc22a3, Slc38a1, Slc38a2, Slc38a4, Smoc1, Smoc2, Snrpn, Stx6, Tbc1d12, Tfpi2, Thbs2, Tle3, Tnfrsf22, Tnfrsf23, Tpx2, Trappc9, Ube3a, Usp29, Wars1, Xlr3b, Xlr4b, Xlr4c, Zcchc13, Zfp64, ZRSR2P1 (PMID 39952332)
- Aldh1a3, Chrdl2, Ctss (PMID 37094466)

The compound results in decreased methylation of mRNA:
- Actn1, Adcy7, Afap1l1, Alox5ap, Anxa4, Bcar3, Bhlha15, Bin2, Cdc34, Cfhr2, Cldn4, Cmtm7, Csf2ra, Dnajb11, Dock5, Dtx1, Dysf, Exoc3l4, Fetub, Il2rb, Il2rg, Kcnq1ot1, Lama5, Lman2, Mir7037, Mir758, Mir8090, Nckap1l, Nostrin, Pcdh12, Pdgfb, Prom1, Rnf138rt1, Rps6ka1, Sgce, Sgk2, Sin3b, Slc22a3, Snd1, Thbs2, Tmc5, Trap1a, Ube2c, ZRSR2P1 (PMID 39952332)

The compound results in increased expression of:
- Mir1938, Mir1950, Mir3079, Mir450b, Mir542, Mir6244, Mir6920, Mir692-1, Mir7210, Mir7663 (PMID 39952332)

The compound results in increased methylation of mRNA:
- Apobec1, Dusp9, Fbxw8, Plod3, Rassf4, Smoc1, St6gal1 (PMID 39952332)

The compound affects the expression of mRNA:
- Akr1c18, Prap1, Sult1d1 (PMID 37094466)

The compound results in decreased expression of mRNA:
- Syna (PMID 37094466)

Effects on cell and tissue processes:
- the compound results in decreased embryo implantation, in Embryo, Mammalian (PMID 37094466)

Compound: Plastics (MeSH D010969)
